1300001I01Rik: innate immunity interactions
Curated in InnateDB. Organism: Mus musculus.

Complex of 291 interactors (physical association; G3bp1 rna, Mug1 rna, Sepsecs rna, Kif24 rna, Rtn3 rna, Tmem210 rna, Bpifb5 rna, Bcas1 rna, Mamld1 rna, 4933411K16Rik rna, Mfge8 rna, Tead3 rna, Cope rna, P4htm rna, Dnttip1 rna, Rab11fip2 rna, Dnajc10 rna, Src rna, Fbxo28 rna, Fstl4 rna, Mrpl15 rna, Zc3h10 rna, Mob3b rna, Mt4 rna, Bdkrb1 rna, Hmox1 rna, 6030452D12Rik rna, Ubr3 rna, Ikbke rna, Ctnna1 rna, Dcaf7 rna, Kndc1 rna, Camk1g rna, Dcaf5 rna, Hira rna, Ranbp2 rna, Kpnb1 rna, Mink1 rna, BC025446 rna, 1700019G17Rik rna, Ddx17 rna, Taar9 rna, Pgf rna, Mapk8ip2 rna, Rps2 rna, Slc25a4 rna, Chid1 rna, Slc25a1 rna, Pycrl rna, Tmprss3 rna, Gm6460 rna, Draxin rna, Tnxb rna, Fus rna, Rangap1 rna, Stk17b rna, Gtpbp6 rna, Fgfr4 rna, Miox rna, 2310061C15Rik rna, Tnrc6c rna, Nlrc5 rna, Epn1 rna, Dlst rna, Neu1 rna, Asb13 rna, Rere rna, Luc7l2 rna, Srsf1 rna, Ccnc rna, Ebf4 rna, Chd4 rna, Mknk2 rna, Hadh rna, Scarf2 rna, 2310036O22Rik rna, Acsf2 rna, Cxcr4 rna, Ddi2 rna, Mtch2 rna, Zfp692 rna, Ifngr2 rna, March6 rna, Rundc3a rna, Snhg3 rna, Kpna2 rna, Sox15 rna, BC005537 rna, Hdac10 rna, Pcsk7 rna, Npm3 rna, Pfkl rna, Gabarap rna, Serpina10 rna, Ddx51 rna, Sdk2 rna, Csnk1g2 rna, Pi4ka rna, Rnf115 rna, Sumo3 rna, Gnpat rna, Masp2 rna, Tbrg4 rna, Vamp2 rna, Sdf2l1 rna, Alg9 rna, Cth rna, Parvg rna, Tssk5 rna, Sh3rf1 rna, Zranb2 rna, Sec24c rna, Recql5 rna, Psmd6 rna, Parl rna, Rsl24d1 rna, Rnf5 rna, Mdn1 rna, Rab4b rna, Rexo1 rna, Thumpd3 rna, Atp13a2 rna, Pou2af1 rna, Timm23 rna, Chd3 rna, Tmbim6 rna, Ifrd2 rna, Srsf5 rna, Gnas rna, Smg5 rna, Hnrnpab rna, Mal rna, Pex19 rna, Srpr rna, Rnf4 rna, Olfr1163 rna, Traf2 rna, Bap1 rna, Aspa rna, Shisa5 rna, Acaca rna, Ddx50 rna, Olfr684 rna, Rbx1 rna, Coq6 rna, Dtnb rna, Eif4g1 rna, Morc2a rna, Opn5 rna, Anapc2 rna, Lrrc33 rna, Rabggtb rna, Pdia6 rna, Tcf3 rna, Glt8d1 rna, Wdr61 rna, Inhbb rna, Adnp2 rna, Ilf3 rna, Ubp1 rna, Ranbp3 rna, R3hdm1 rna, Mcm7 rna, Xrn2 rna, Hiat1 rna, Mcm4 rna, Pa2g4 rna, P2rx4 rna, Dand5 rna, Slc29a1 rna, Elovl1 rna, Ccna2 rna, Rbm38 rna, Dtymk rna, Appbp2 rna, ORF61 rna, Mef2d rna, Mkrn1 rna, Tkt rna, Ddx49 rna, Dgkz rna, Amy1 rna, Nat10 rna, Ankzf1 rna, Cabin1 rna, Ptp4a2 rna, Lactb2 rna, Pml rna, Imp3 rna, Polr2d rna, Bst2 rna, Emd rna, 2010204K13Rik rna, D4Wsu53e rna, Lrrc71 rna, Rcl1 rna, Arhgap23 rna, Ahcy rna, Bhlhe40 rna, Cyb5r1 rna, Bag3 rna, Ivns1abp rna, Lphn1 rna, Ak2 rna, Spcs3 rna, Tug1 rna, Nedd8 rna, B4galt1 rna, Pitpnm2 rna, 2410001C21Rik rna, Actc1 rna, Rasal1 rna, Rnf123 rna, TDPOZ1 rna, 1300001I01Rik rna, Xrcc6bp1 rna, Rer1 rna, Cyb5b rna, Pcnp rna, Stmn1 rna, Nup62 rna, Gna11 rna, Ncapd2 rna, Dpp7 rna, Vipas39 rna, Arfgap1 rna, Cd72 rna, Mll2 rna, Klhdc2 rna, Mll3 rna, Rmnd1 rna, 2810008D09Rik rna, Wdr77 rna, Slc35c2 rna, Tlk2 rna, Pdcd6 rna, Irf3 rna, Rgl2 rna, Rrnad1 rna, Clk1 rna, BC005624 rna, Zcchc17 rna, Fermt3 rna, Dync1li1 rna, Ing4 rna, Ace rna, Mettl22 rna, Tef rna, Dnaja3 rna, Pafah1b3 rna, Pdcd11 rna, Atp2a1 rna, Sall1 rna, Ctsa rna, Atg4d rna, Rbm6 rna, Slc25a12 rna, Psmb7 rna, Dctn2 rna, Ino80 rna, Chtop rna, Fbxl3 rna, Bmi1 rna, Csnk1d rna, Arl1 rna, Clcn4-2 rna, Tuba3a rna, Oxct1 rna, Trim25 rna, Tbc1d23 rna, Pnp rna, Mbtd1 rna, Trim11 rna, Akt3 rna, Kif1c rna, Prpsap1 rna, Smap2 rna, Larp1 rna, Olfr456 rna, Supt4h1 rna, Spata2 rna, Uhrf1bp1l rna, Sae1 rna). rna immunoprecipitation, B cell, spleen, PMID 23553835